MNXR154000: P-aminobenzoyl-glutamate hydrolase

Reaction: 4-aminobenzoyl-glutamate + H2O = 4-aminobenzoate + L-glutamate
Not balanced or not checked.
Compounds:
- 4-aminobenzoyl-glutamate (MNXM1091950; biggM:4abzglu)
- H2O (WATER; mnx:WATER), H2O, charge 0, SMILES [H]O[H]
- 4-aminobenzoate (MNXM421; chebi:17836), C7H6NO2, charge -1, SMILES NC1=CC=C(C(=O)[O-])C=C1
- L-glutamate (MNXM741173; chebi:29985), C5H8NO4, charge -1, SMILES [NH3+][C@@H](CCC(=O)[O-])C(=O)[O-]

The same reaction in each source database:
- BiGG 4ABZGLUH (P-aminobenzoyl-glutamate hydrolase): 4-Aminobenzoate + L-Glutamate = H2O H2O + 4-aminobenzoyl-glutamate
